MNXR104982: HMR 1315

Reaction: thromboxane B2 = thromboxane A2 + H2O
Mass and charge balanced.

The same reaction in each source database:
- BiGG HMR_1315 (HMR 1315): Thromboxane-b2 = H2O H2O + Thromboxane A2
- BiGG TXB2c (Formation of Thromboxane B2): Thromboxane B2 cytosol = H2O H2O + Thromboxane A2
- BiGG TXBS: Thromboxane B2 cytosol = H+ + H2O H2O + Thromboxane A2
- KEGG R03878: Thromboxane A2 + H2O <=> Thromboxane B2
- MetaCyc RXN-23416: thromboxane A2 + H2O => thromboxane B2
- ModelSEED rxn02734 (R03878): H2O + Thromboxane A2 = Thromboxane B2
- VMH HMR_1315: Water + thromboxane A2(1-) => thromboxane-b2
- VMH TXB2c: Water + thromboxane A2(1-) => Thromboxane B2
